Caption: KATP-independent glucose regulation of α-cell glucagon secretion. Hypoglycemic stimulation of glucagon secretion occurs through membrane depolarization, which is independent of KATP activity (left panel). The stimulation of α-cells with glucose leads to reduction of glucagon secretion in part by reducing calcium influx presumably through membrane repolarization through an unresolved pathway, which is illustrated as “Unknown” and labeled in red. The unknown is sensitive to glucose levels, whereas it is insensitive to glucose metabolites; it may be an ion channel or receptor and may also be an intracellular signaling mechanism. SST, somatostatin.
Paper: The α-Cell Conundrum: ATP-Sensitive K+ Channels and Glucose Sensing. David A. Jacobson, et al. Diabetes. 2009 Feb;58(2):304-306. PMC2628601, F1
Pathway figure: KATP-independent glucose regulation of Alpha-cell glucagon secretion
